Organism: Pseudomonas aeruginosa PAO1
Location: Unknown
Specific function: DNA binding, sequence-specific DNA binding, toxin-antitoxin pair type II binding

Protein: conserved hypothetical protein (PA4674); also called vapI